Reaction: alpha-D-glucose + (E)-sinapyl alcohol = 4-O-(beta-D-glucosyl)-trans-4-sinapoyl alcohol + H2O
Mass and charge balanced.
Compounds:
- alpha-D-glucose (MNXM1105027; chebi:17925), C6H12O6, charge 0, SMILES OC[C@H]1O[C@H](O)[C@H](O)[C@@H](O)[C@@H]1O
- (E)-sinapyl alcohol (MNXM1368947; chebi:64557), C11H14O4, charge 0, SMILES COC1=CC(/C=C/CO)=CC(OC)=C1O
- 4-O-(beta-D-glucosyl)-trans-4-sinapoyl alcohol (MNXM6446; chebi:9380), C17H24O9, charge 0, SMILES COC1=CC(/C=C/CO)=CC(OC)=C1O[C@@H]1O[C@H](CO)[C@@H](O)[C@H](O)[C@H]1O
- H2O (WATER; mnx:WATER), H2O, charge 0, SMILES [H]O[H]

The same reaction in each source database:
- ModelSEED: H2O + Syringin = Sinapyl alcohol + alpha-D-Glucose

Names: Syringin beta-D-glucosidase; R03604; coniferin beta-glucosidase
EC numbers: 3.2.1.126 (coniferin beta-glucosidase)
Source identifiers: ModelSEED rxn15413
MetaNetX MNXR192141
